# C1x-C4a:O7x+*-*+O4a:C1z-C1z; O7x-O6a:C1x-*:C7x-C6a
KEGG reaction class RC01896 (atom-type changes at the reaction centre, the different atoms and the matched atoms)

Substrate-product pairs
* Gibberellin A19 / Gibberellin A44

Reactions
* Gibberellin A44 + 2-Oxoglutarate + Oxygen <=> Gibberellin A19 + Succinate + CO2 (R07184)
